# GRHL2 (grainyhead like transcription factor 2)

Organism: Homo sapiens
Source: CollecTRI2
Regulator class: DNA-binding transcription factor
Content: signed links from curated resources and from text mining of abstracts (ExTRI2); counts in brackets are statements of an increase or a decrease

Activated targets (31):
- CDH1 (cadherin 1): ExTRI2 (8 up, 2 down); PMID 37600329, 25788534, 29735981, 23284647, 35898391, 20978075, 26887977, 36768838 and 5 more
- CLDN3 (claudin 3): ExTRI2 (3 up, 0 down); PMID 22696678, 24665375
- CLDN4 (claudin 4): ExTRI2, GEREDB (3 up, 0 down); PMID 20978075, 22696678, 24665375, 36768838
- ELF5 (E74 like ETS transcription factor 5): ExTRI2; PMID 30194919
- ERBB3 (erb-b2 receptor tyrosine kinase 3): ExTRI2 (2 up, 0 down); PMID 23814079, 36691073
- ESRP1 (epithelial splicing regulatory protein 1): ExTRI2 (2 up, 0 down); PMID 30341388, 26903501
- FERMT1 (FERM domain containing kindlin 1): ExTRI2; PMID 26903501
- ICAM1 (intercellular adhesion molecule 1): ExTRI2 (2 up, 0 down); PMID 30508726
- IL6 (interleukin 6): ExTRI2; PMID 32324317
- LAMC2 (laminin subunit gamma 2): ExTRI2; PMID 26903501
- MAPK1 (mitogen-activated protein kinase 1): ExTRI2; PMID 29735981
- MAPK8 (mitogen-activated protein kinase 8): ExTRI2; PMID 29735981
- MCIDAS (multiciliate differentiation and DNA synthesis associated cell cycle protein): ExTRI2; PMID 26527742
- MIR200B (microRNA 200b): ExTRI2; PMID 22379025, 26887977
- MYB (MYB proto-oncogene, transcription factor): ExTRI2; PMID 26527742
- NKX2-1 (NK2 homeobox 1): ExTRI2, Pavlidis2021 (3 up, 0 down); PMID 22955271
- OCLN (occludin): ExTRI2 (2 up, 0 down); PMID 35212419, 32324317
- OVOL2 (ovo like zinc finger 2): ExTRI2; PMID 25788534, 32005677, 36768838
- PCNA (proliferating cell nuclear antigen): ExTRI2; PMID 30917932
- RAB25 (RAB25, member RAS oncogene family): ExTRI2 (3 up, 0 down); PMID 25788534, 24665375, 22696678
- RBM25 (RNA binding motif protein 25): ExTRI2; PMID 37728157
- RFX2 (regulatory factor X2): ExTRI2; PMID 26527742
- SLTM (SAFB like transcription modulator): ExTRI2; PMID 22379025
- SOSTDC1 (sclerostin domain containing 1): ExTRI2; PMID 26903501
- TERT (telomerase reverse transcriptase): ExTRI2, NTNU Curated; PMID 20938050
- TGM1 (transglutaminase 1): ExTRI2; PMID 26975724, 21081122
- TGM5 (transglutaminase 5): ExTRI2; PMID 26975724
- TJP1 (tight junction protein 1): ExTRI2 (2 up, 0 down); PMID 35212419, 32324317, 31063022
- TMPRSS2 (transmembrane serine protease 2): ExTRI2; PMID 26903501
- TNF (tumor necrosis factor): ExTRI2; PMID 32324317
- TP63 (tumor protein p63): ExTRI2; PMID 30311575, 26085095, 29735981

Repressed targets (23):
- BAX (BCL2 associated X, apoptosis regulator): ExTRI2; PMID 30917932
- BCL2 (BCL2 apoptosis regulator): ExTRI2 (1 up, 1 down); PMID 24068586, 30917932
- BMP2 (bone morphogenetic protein 2): ExTRI2; PMID 22379025
- CD274 (CD274 molecule): ExTRI2 (1 up, 1 down); PMID 33321257
- CDH2 (cadherin 2): ExTRI2; PMID 31171776
- ESR1 (estrogen receptor 1): ExTRI2; PMID 6553404, 36036613
- FLG (filaggrin): ExTRI2; PMID 23254293
- FOXM1 (forkhead box M1): ExTRI2 (3 up, 2 down); PMID 29443638, 30311575
- GLUD1 (glutamate dehydrogenase 1): ExTRI2; PMID 27084311
- GRHL3 (grainyhead like transcription factor 3): ExTRI2; PMID 8089668
- IVL (involucrin): ExTRI2; PMID 23254293
- KRT1 (keratin 1): ExTRI2; PMID 23254293
- MIR122 (microRNA 122): ExTRI2 (0 up, 5 down); PMID 28987423, 25406394
- MIR448 (microRNA 448): ExTRI2; PMID 35725976
- MMP2 (matrix metallopeptidase 2): ExTRI2; PMID 28067907
- MMP7 (matrix metallopeptidase 7): ExTRI2; PMID 28067907
- MMP9 (matrix metallopeptidase 9): ExTRI2; PMID 28067907
- MYC (MYC proto-oncogene, bHLH transcription factor): ExTRI2; PMID 24068586
- RHOG (ras homolog family member G): ExTRI2; PMID 28979695
- SOX2 (SRY-box transcription factor 2): ExTRI2; PMID 31171776
- VIM (vimentin): ExTRI2 (1 up, 1 down); PMID 35356893, 26903501, 10553510, 31063022
- YAP1 (Yes1 associated transcriptional regulator): ExTRI2; PMID 33288878
- ZEB1 (zinc finger E-box binding homeobox 1): ExTRI2, SIGNOR (2 up, 12 down); PMID 23814079, 32280236, 29499165, 24756066, 35356893, 33116648, 23943797, 36768838 and 7 more

Targets with no sign in the literature, given a positive sign by the database's default rules (13):
- ABCA4 (ATP binding cassette subfamily A member 4): ExTRI2; PMID 36843855
- AR (androgen receptor): ExTRI2; PMID 35550030
- ARHGAP29 (Rho GTPase activating protein 29): ExTRI2; PMID 36843855
- CCNA2 (cyclin A2): ExTRI2; PMID 25767604
- CCND1 (cyclin D1): ExTRI2; PMID 25767604
- CDKN1A (cyclin dependent kinase inhibitor 1A): ExTRI2; PMID 25767604
- DCTN6 (dynactin subunit 6): ExTRI2; PMID 25767604
- EGFR (epidermal growth factor receptor): ExTRI2; PMID 23814079
- LYPD3 (LY6/PLAUR domain containing 3): ExTRI2; PMID 31644911
- OVOL1 (ovo like transcriptional repressor 1): ExTRI2; PMID 32005677
- POU5F1 (POU class 5 homeobox 1): ExTRI2; PMID 26933170
- S100A10 (S100 calcium binding protein A10): ExTRI2; PMID 34356598
- SPINT1 (serine peptidase inhibitor, Kunitz type 1): ExTRI2; PMID 30193734
